Possible Homo sapiens genes, matched automatically to the figure's text: HIF1A, CDH5, EPHA2, SEMA3A, VEGFA

Caption: Changes of signal pathway in TMJ under mechanical stress
Paper: Energy metabolism dysfunction and therapeutic strategies for treating temporomandibular disorders. Wenjie Gao, et al. Front Med (Lausanne). 2025;12(NA). PMC12240951, F5
Pathway figure: Energy metabolism dysfunction and therapeutic strategies for treating temporomandibular disorders
